Organism: Homo sapiens

Regulation collected from pathway and interaction resources:
1. C8A (Complement component C8 alpha chain) activates [this gene product] [DIP, HINT, HPRD, Wang; PMID 10346902, 30552328, 34667172, 3624872, 36797260, 4063341]
2. CD59 (CD59 glycoprotein) inhibits [this gene product] [BioGRID, HINT, HPRD, SPIKE, Wang; PMID 1377690, 7523406, 36797260]
3. C8G (Complement component C8 gamma chain) activates [this gene product] [HINT, Wang; PMID 34667172, 36797260]
4. Signalling regulators without a cited paper, each activates [this gene product]: C8B [Wang]
5. E2F4 (Transcription factor E2F4) regulates transcription of [this gene product] [HTRIdb; PMID 17531812]

Intercellular roles and location: ecm, extracellular, intracellular, secreted, transmembrane

Target: C9
Identifier: P02748
Protein name: Complement component C9